Lysine degradation
Source: KEGG, through Pathway Commons. Organism: Saccharomyces cerevisiae.
Linked maps: Biotin metabolism; Citrate cycle (TCA cycle); Lysine biosynthesis; Penicillin and cephalosporin biosynthesis
Genes (0): 
Small molecules (11): 4-(trimethylammonio)butanoic acid; 4-trimethylammoniobutanal; L-2-Aminoadipate; L-allysine; L-glutamic acid; L-saccharopine; Protein N6,N6,N6-trimethyl-L-lysine; Protein N6,N6-dimethyl-L-lysine; Protein N6-methyl-L-lysine; S-adenosyl-L-homocysteine; S-adenosyl-L-methionine
The pairs below are inferred automatically from reactions and complexes. Any citations are for those, not for the pair itself.

Network:
S-adenosyl-L-methionine is used to produce S-adenosyl-L-homocysteine [PMID 1508200, 2686980, 3057511, 3346227, 7989373, 8674114 and 124 more]; Protein N6,N6,N6-trimethyl-L-lysine, Protein N6,N6-dimethyl-L-lysine, Protein N6-methyl-L-lysine.
L-glutamic acid is used to produce L-saccharopine.
L-saccharopine is used to produce L-glutamic acid; L-allysine [PMID 6434529, 10775527].
L-allysine is used to produce L-2-Aminoadipate, L-saccharopine.
4-trimethylammoniobutanal is used to produce 4-(trimethylammonio)butanoic acid.
Protein N6,N6-dimethyl-L-lysine is used to produce Protein N6,N6,N6-trimethyl-L-lysine, S-adenosyl-L-homocysteine.
Protein N6-methyl-L-lysine is used to produce Protein N6,N6-dimethyl-L-lysine, S-adenosyl-L-homocysteine.
S-adenosyl-L-methionine reacts with Protein N6,N6-dimethyl-L-lysine, Protein N6-methyl-L-lysine.
L-glutamic acid reacts with L-allysine.